# Human Diseases in ICD-11 Classification (part 7 of 7)
KEGG BRITE hierarchy br08403

[20 Developmental anomalies]
  H02635 Poirier-Bienvenu neurodevelopmental syndrome
  H02651 Lessel-Kreienkamp syndrome
  H02659 Dentici-Novelli neurodevelopmental syndrome
  H02666 Chilton-Okur-Chung neurodevelopmental syndrome
  H02682 Nizon-Isidor syndrome
  H02685 Developmental delay with neuropsychiatric disorders
  H02686 Developmental delay with dysmorphic facies and dental anomalies
  H02688 Dworschak-Punetha neurodevelopmental syndrome
  H02698 Trichohepatoneurodevelopmental syndrome
  H02700 Intellectual developmental disorder with speech delay and dysmorphic facies
  H02712 Li-Campeau syndrome
  H02714 Tessadori-Bicknell-van Haaften neurodevelopmental syndrome
  H02715 Neurodevelopmental disorder with defects of ubiquitin-proteasome system
  H02728 Marbach-Schaaf neurodevelopmental syndrome
  H02734 Hengel-Maroofian-Schols syndrome
  H02746 Alfadhel syndrome
  H02752 Tan-Almurshedi syndrome
  H02765 Prieto syndrome
  H02769 Tolchin-Le Caignec syndrome
  H02782 Fliedner-Zweier syndrome
  H02793 Temtamy syndrome
  H02803 Neurodevelopmental disorder with histone modification defect
  H02804 ReNU syndrome
  H02812 Otofacial neurodevelopmental syndrome
  H02818 Jeffries-Lakhani neurodevelopmental syndrome
  H02824 Abnormal hair, joint laxity, and developmental delay
  H02834 Kariminejad-Reversade neurodevelopmental syndrome
  H02837 Karayol-Borroto-Haghshenas neurodevelopmental syndrome
  H02838 Neurodevelopmental disorder with variable familial hypercholanemia
  H02842 Pan-Chung-Bellen syndrome
  H02843 Brain malformations and seizures by impaired function of TRiC
  H02854 Okur-Chung neurodevelopmental syndrome
  H02855 Shashi-Pena syndrome
  H02856 Neurodevelopmental disorder with hypotonia, language delay, and skeletal defects with or without seizures
  H02857 Neurodevelopmental disorder with microcephaly and structural brain anomalies
  H02858 Neurodevelopmental disorder with speech impairment and with or without seizures
  H02859 Neurodevelopmental disorder with seizures and nonepileptic hyperkinetic movements
  H02861 Neurodevelopmental disorder with spastic quadriplegia and brain abnormalities with or without seizures
  H02862 Neurodevelopmental disorder with or without variable brain abnormalities
  H02863 Neurodevelopmental disorder with ataxic gait, absent speech, and decreased cortical white matter
  H02864 Neurodevelopmental disorder with or without autism or seizures
  H02885 Neurodevelopmental disorder with hypotonia and dysmorphic facies
  H02886 Neurodevelopmental disorder with seizures, hypotonia, and brain imaging abnormalities
  H02887 Neurodevelopmental disorder with language impairment and behavioral abnormalities
  H02888 Neurodevelopmental disorder with or without seizures and gait abnormalities
  H02890 Neurodevelopmental disorder with language delay and variable cognitive abnormalities
  H02891 Neurodevelopmental disorder with poor language and loss of hand skills
  H02892 Neurodevelopmental disorder with infantile epileptic spasms
  H02894 Neurodevelopmental disorder with impaired language and ataxia and with or without seizures
  H02911 Paul-Chao neurodevelopmental syndrome
  H02918 Neurodevelopmental disorder with cardiomyopathy, spasticity, and brain abnormalities
  H02924 Intellectual disability and myopathy syndrome
  H02933 Delpire-McNeill syndrome
  H02934 Kilquist syndrome
  H02959 Li-Takada-Miyake syndrome
  H02965 Hoxha-Aliu syndrome
  H02974 Blepharophimosis-impaired intellectual development syndrome
  H02983 Leukodystrophy and cerebellar atrophy
  H02984 Clark-Baraitser syndrome
  H02986 Neurodevelopmental disorder with microcephaly, cataracts, and renal abnormalities
  H02987 Neurodevelopmental disorder with cerebellar atrophy and motor dysfunction
  H02988 Neurodevelopmental disorder with intracranial hemorrhage, seizures, and spasticity
  H02992 Neurodevelopmental disorder with achalasia, polyneuropathy, and alacrima
  H02993 Developmental delay, dysmorphic facies, and brain anomalies
  H02994 Neurodevelopmental disorder with growth impairment, quadriparesis, and poor or absent speech
  H02995 Harel-Tora neurodevelopmental syndrome
  H02997 Neurodevelopmental disorder with seizures and joint laxity
  H02998 Neurodevelopmental disorder with hypotonia, feeding difficulties, facial dysmorphism, and brain abnormalities
  H03001 Dursun-Ozgul neurodevelopmental syndrome
  H03006 Rabin-Pappas syndrome
  H03010 Neurodevelopmental disorder with absent language and variable seizures
  H03011 Congenital hypotonia, epilepsy, developmental delay, and digital anomalies
  H03017 Neurodevelopmental disorder with craniofacial dysmorphism and skeletal defects
  H03018 Neurodevelopmental disorder with dysmorphic facies and skeletal and brain abnormalities
  H03019 Neurodevelopmental disorder with hypotonia, craniofacial abnormalities, and seizures
  H03026 Neurodevelopmental disorder with hypotonia, epilepsy, and absent speech
  H03027 Neurodevelopmental disorder with speech delay, movement abnormalities, and seizures
  H03028 Intellectual development disorder with seizures and dysmorphic facies
  H03032 Ramond-Elliott neurodevelopmental syndrome
  H03035 Halperin-Birk syndrome
  H03038 Pettigrew syndrome
  H03040 Neurodevelopmental disorder with epilepsy and brain atrophy
  H03041 Neurodevelopmental disorder with poor growth and skeletal anomalies
  H03043 Neurodevelopmental disorder with structural brain anomalies and dysmorphic facies
  H03044 Neurodevelopmental disorder with structural brain abnormalities and craniofacial abnormalities
  H03045 Neurodevelopmental disorder with parkinsonism or other movement abnormalities
  H03046 Intellectual developmental disorder with poor growth and with or without seizures or ataxia
  H03071 Davis-Wells syndrome
  H03077 Developmental delay, impaired speech, and behavioral abnormalities
  H03085 Popov-Chang syndrome
  H03088 Neurodevelopmental disorder with spasticity, hypoplasia of the corpus callosum, and recurrent infections
  H03095 Neurodevelopmental disorder with microcephaly and movement abnormalities
  H03100 Damseh-Danson neurodevelopmental disorder
  H03102 STAD syndrome
  H03108 Developmental delay with variable cardiac and renal congenital anomalies and dysmorphic facies
LD9Y Other specified developmental anomalies
LD9Z Developmental anomalies, unspecified

[21 Symptoms, signs or clinical findings, not elsewhere classified]
Symptoms, signs or clinical findings of blood, blood-forming organs, or the immune system
  Symptoms or signs of blood, blood-forming organs, or the immune system
    MA00 Symptom or complaint of the blood
    MA01 Enlarged lymph nodes
    MA0Y Other specified symptoms or signs of blood, blood-forming organs, or the immune system
  Clinical findings in blood, blood-forming organs, or the immune system
    MA10 Abnormal serum enzyme levels
    MA11 Clinical findings of hormones in blood, blood-forming organs, or the immune system
    MA12 Clinical findings of drugs, medicaments or biological substances in blood, blood-forming organs, or the immune system
    MA13 Clinical findings of substances chiefly nonmedicinal as to source in blood, blood-forming organs, or the immune system
    MA14 Immunological findings in blood, blood-forming organs, or the immune system
    MA15 Microbiological findings in blood, blood-forming organs, or the immune system
    MA16 Cytological findings in blood, blood-forming organs, or the immune system
    MA17 Histological findings in blood, blood-forming organs, or the immune system
    MA18 Certain clinical findings of blood chemistry
    MA19 Certain abnormalities of plasma proteins
      H02807 Abnormality of alpha-fetoprotein
    MA1A Elevated erythrocyte sedimentation rate or abnormality of plasma viscosity
    MA1Y Other specified clinical findings in blood, blood-forming organs, or the immune system
Symptoms, signs or clinical findings of endocrine, nutritional or metabolic diseases
  Results of function studies of the endocrine, nutritional or metabolic diseases
    MA50 Abnormal results of thyroid function studies
    MA51 Abnormal results of other endocrine function studies
  MA6Y Other specified symptoms, signs or clinical findings of endocrine, nutritional or metabolic diseases
Symptoms, signs or clinical findings of speech, language or voice
  Symptoms or signs involving speech, language or voice
    MA80 Speech or language disturbances
    MA81 Speech dysfluency
    MA82 Voice disturbances
    MA8Y Other specified symptoms or signs involving speech, language or voice
  MB0Y Other specified symptoms, signs or clinical findings of speech, language or voice
Mental or behavioural symptoms, signs or clinical findings
  MB20 Symptoms, signs or clinical findings involving consciousness
  MB21 Symptoms, signs or clinical findings involving cognition
  MB22 Symptoms or signs involving motivation or energy
  MB23 Symptoms or signs involving appearance or behaviour
  MB24 Symptoms or signs involving mood or affect
  MB25 Symptoms or signs involving form of thought
  MB26 Symptoms or signs involving content of thought
  MB27 Symptoms or signs involving perceptual disturbance
  MB28 Symptoms or signs related to personality features
  MB29 Symptoms or signs involving eating and related behaviour
  MB2A Symptoms or signs involving elimination
  MB2Y Other specified mental or behavioural symptoms, signs or clinical findings
Symptoms, signs or clinical findings of the nervous system
  Symptoms or signs involving the nervous system
    MB40 Sensation disturbance
    MB41 Disturbances of smell or taste
    MB42 Phonophobia
    MB43 Dyssomnia
    MB44 Abnormalities of gait or mobility
    MB45 Lack of coordination
    MB46 Abnormal involuntary movements
    MB47 Abnormality of tonus or reflex
      H02388 Infantile-onset limb and orofacial dyskinesia
      H02389 Familial dyskinesia with facial myokymia
    MB48 Dizziness or giddiness
    MB49 Aura
    MB4A Apraxia
    MB4B Symbolic dysfunctions
      H01899 Dyslexia
    MB4C Gerstmann syndrome
    MB4D Headache, not elsewhere classified
    Paralytic symptoms
      MB50 Tetraplegia
        H03087 Spastic tetraplegia and axial hypotonia, progressive
      MB51 Diplegia of upper extremities
      MB52 Diplegia of lower extremities
      MB53 Hemiplegia
        H00998 Alternating hemiplegia of childhood
      MB54 Monoplegia of upper extremity
      MB55 Monoplegia of lower extremity
      MB56 Paraplegia
      MB57 Functional level of injury of spinal cord
      MB5Y Other specified paralytic symptoms
      MB5Z Paralytic symptoms, unspecified
    MB60 Sleeptalking
    MB6Y Other specified symptoms or signs involving the nervous system
  Clinical findings in the nervous system
    MB70 Clinical findings in cerebrospinal fluid
    MB71 Clinical findings on diagnostic imaging of central nervous system
    MB72 Results of function studies of the nervous system
    MB7Y Other specified clinical findings in the nervous system
  MB9Y Other specified symptoms, signs or clinical findings of the nervous system
Symptoms, signs or clinical findings of the visual system
  Symptoms or signs involving the visual system
    MC10 Eye appearance abnormal
    MC11 Eye sensation abnormal
    MC12 Chronic enlargement of lacrimal gland
    MC13 Epiphora
    MC14 Eye discharge
    MC15 Red eye
    MC16 Pallor conjunctiva
    MC17 Icteric sclera
    MC18 Ocular pain
    MC19 Quadrantanopia
    MC1A Visual floaters
    MC1B Symptom or complaint of the eyelid
    MC1C Symptom or complaint of glasses
    MC1D Symptom or complaint of contact lens
    MC1Y Other specified symptoms or signs involving the visual system
  MC20 Clinical findings of the visual system
  MC21 Impairment of electrophysiological functions
  MC2Y Other specified symptoms, signs or clinical findings of the visual system
Symptoms, signs or clinical findings of ear or mastoid process
  Symptoms or signs involving the ear or mastoid process
    MC40 Plugged feeling ear
    MC41 Tinnitus
    MC4Y Other specified symptoms or signs involving the ear or mastoid process
  MC6Y Other specified symptoms, signs or clinical findings of ear or mastoid process
Symptoms, signs or clinical findings of the circulatory system
  Symptoms or signs involving the circulatory system
    MC80 Abnormal blood-pressure reading, without diagnosis of hypertension or hypotension
    MC81 Abnormalities of heart beat
    MC82 Cardiac arrest
    MC83 Cardiac murmurs or other cardiac sounds
    MC84 Cardiovascular pain
    MC85 Gangrene
    MC86 Precordial pain
    MC87 Pressure or tightness of heart
    MC88 Prominent veins
    MC8Y Other specified symptoms or signs involving the circulatory system
  MC90 Clinical findings on diagnostic imaging of heart or coronary circulation
  MC91 Results of function studies of the circulatory system
  MC9Y Other specified symptoms, signs or clinical findings of the circulatory system
Symptoms, signs or clinical findings of the respiratory system
  Symptoms or signs involving the respiratory system
    MD10 Abnormal sputum
    MD11 Abnormalities of breathing
    MD12 Cough
    Haemorrhage from respiratory passages
      MD20 Epistaxis
      MD21 Haemorrhage from throat
      MD22 Haemoptysis
      MD23 Haemorrhage from other sites in respiratory passages
      MD24 Acute idiopathic pulmonary haemorrhage in infants over 28 days of age
      MD2Z Haemorrhage from respiratory passages, unspecified
    MD30 Pain in throat or chest
    MD31 Pleurisy
    MD32 Rales
    MD33 Respiratory arrest
    MD34 Symptom or complaint of the nose
    MD35 Symptom or complaint of the sinus
    MD36 Symptom or complaint of the throat
    MD3Y Other specified symptoms or signs involving the respiratory system
  Clinical findings in the respiratory system
    MD40 Clinical findings in specimens from respiratory organs or thorax
    MD41 Clinical findings on diagnostic imaging of lung
    MD42 Results of function studies of the respiratory system
    MD4Y Other specified clinical findings in the respiratory system
  MD6Y Other specified symptoms, signs or clinical findings of the respiratory system
Symptoms, signs or clinical findings of the digestive system or abdomen
  Symptoms or signs involving the digestive system or abdomen
    MD80 Symptoms or signs of the orofacial complex
    MD81 Abdominal or pelvic pain
    MD82 Intra-abdominal or pelvic swelling, mass or lump
    Symptoms related to the upper gastrointestinal tract
      MD90 Nausea or vomiting
      MD91 Belching
      MD92 Dyspepsia
      MD93 Dysphagia
      MD94 Halitosis
      MD95 Heartburn
      MD9Y Other specified symptoms related to the upper gastrointestinal tract
    Symptoms related to the lower gastrointestinal tract or abdomen
      ME00 Abdominal compartment syndrome
      ME01 Abdominal distension
      ME02 Abdominal rigidity
      ME03 Abnormal bowel sounds
      ME04 Ascites
      ME05 Change in bowel habit
      ME06 Chronic enteritis of uncertain aetiology
      ME07 Faecal incontinence
      ME08 Flatulence or related conditions
      ME09 Rectal tenesmus
      ME0A Visible peristalsis
      ME0B Problems with defaecation, not otherwise specified
      ME0Y Other specified symptoms related to the lower gastrointestinal tract or abdomen
    ME10 Abnormalities related to hepatobiliary system
    ME1Y Other specified symptoms or signs involving the digestive system or abdomen
  Clinical findings in the digestive system or abdomen
    ME20 Clinical findings in specimens from digestive organs or abdominal cavity
    ME21 Clinical findings on diagnostic imaging of liver or biliary tract
    ME22 Clinical findings on diagnostic imaging of digestive tract
    ME23 Results of function studies of the digestive system
    ME24 Clinical manifestations of the digestive system
    ME2Y Other specified clinical findings in the digestive system or abdomen
  ME4Y Other specified symptoms, signs or clinical findings of the digestive system or abdomen
Symptoms, signs or clinical findings involving the skin
  Symptoms or signs involving the skin
    ME60 Skin lesion of uncertain or unspecified nature
    ME61 Subcutaneous swelling, mass or lump of uncertain or unspecified nature
    ME62 Acute skin eruption of uncertain or unspecified nature
    ME63 Chronic skin disorder of uncertain or unspecified nature
    ME64 Non-specific cutaneous vascular signs
    ME65 Disturbances of skin sensation of unspecified aetiology
    ME66 Miscellaneous non-specific skin-related symptoms or signs
    ME67 Skin disorder of uncertain or unspecified nature
    ME6Y Other specified symptoms or signs involving the skin
Symptoms, signs or clinical findings of the musculoskeletal system
  Symptoms or signs of the musculoskeletal system
    ME80 Clicking hip
    ME81 Musculoskeletal chest pain
    ME82 Pain in joint
    ME83 Rheumatism, unspecified
    ME84 Spinal pain
    ME85 Stiffness of joint
    ME86 Symptom or complaint of a body part
    ME8Y Other specified symptoms or signs of the musculoskeletal system
  Clinical findings in the musculoskeletal system
    ME90 Clinical findings on diagnostic imaging of skull and head
    ME91 Clinical findings on diagnostic imaging of limbs
    ME92 Clinical findings on diagnostic imaging of other parts of musculoskeletal system
    ME93 Biomechanical lesions, not elsewhere classified
    ME9Y Other specified clinical findings in the musculoskeletal system
  MF1Y Other specified symptoms, signs or clinical findings of the musculoskeletal system
Symptoms, signs or clinical findings of the genitourinary system
  Symptoms, signs or clinical findings involving the female genital system
    MF30 Breast lump or mass female
    MF31 Breast or lactation symptom or complaint
    MF32 Menopausal symptom or complaint
    MF33 Premenstrual symptom or complaint
    MF34 Pregnancy symptom or complaint
    MF35 Postpartum symptom or complaint
    MF36 Other symptom or complaint of vagina
    MF37 Symptom or complaint of female nipple
    MF38 Symptom or complaint of female pelvis
    MF39 Symptom or complaint of the vulva
    MF3A Vaginal discharge
      H01380 Bacterial vaginosis
    MF3Y Other specified symptoms, signs or clinical findings involving the female genital system
  Symptoms, signs or clinical findings involving the male genital system
    MF40 Problems of male genital organs
    MF41 Symptom or complaint of male sexual function
    MF42 Retractile testis migrans
    MF4Y Other specified symptoms, signs or clinical findings involving the male genital system
  Symptoms, signs or clinical findings involving the urinary system
    MF50 Abnormal micturition
    MF51 Anuria or oliguria
    MF52 Bladder pain
    MF53 Extrarenal uraemia
    MF54 Macroscopic changes of size of the kidney
    MF55 Polyuria
    MF56 Renal colic
    MF57 Symptom or complaint of bladder
    MF58 Urethral discharge
    MF59 Urinary symptom or complaint
    MF5Y Other specified symptoms, signs or clinical findings involving the urinary system
  Clinical findings in specimens from female genital organs
    MF60 Abnormal level of enzymes in specimens from female genital organs
    MF61 Abnormal level of hormones in specimens from female genital organs
    MF62 Abnormal level of drugs, medicaments or biological substances in specimens from female genital organs
    MF63 Abnormal level of substances chiefly nonmedicinal as to source in specimens from female genital organs
    MF64 Abnormal immunological findings in specimens from female genital organs
    MF65 Abnormal microbiological findings in specimens from female genital organs
    MF66 Abnormal cytological findings in specimens from female genital organs
    MF67 Abnormal histological findings in specimens from female genital organs
    MF68 Abnormal chromosomal findings in specimens from female genital organs
    MF6Y Other specified clinical findings in specimens from female genital organs
    MF6Z Clinical findings in specimens from female genital organs, unspecified
  Clinical findings in specimens from male genital organs
    MF70 Abnormal level of enzymes in specimens from male genital organs
    MF71 Abnormal level of hormones in specimens from male genital organs
    MF72 Abnormal level of drugs, medicaments or biological substances in specimens from male genital organs
    MF73 Abnormal level of substances chiefly nonmedicinal as to source in specimens from male genital organs
    MF74 Abnormal immunological findings in specimens from male genital organs
    MF75 Abnormal microbiological findings in specimens from male genital organs
    MF76 Abnormal cytological findings in specimens from male genital organs
    MF77 Abnormal histological findings in specimens from male genital organs
    MF78 Abnormal chromosomal findings in specimens from male genital organs
    MF7Y Other specified clinical findings in specimens from male genital organs
    MF7Z Clinical findings in specimens from male genital organs, unspecified
  Clinical findings in specimens from the urinary system
    MF80 Diffuse mesangial sclerosis
    MF81 Fibronectin glomerulopathy
      H01260 Glomerulopathy with fibronectin deposits
    MF82 Lipoprotein glomerulopathy
      H00887 Lipoprotein glomerulopathy
    MF83 Diabetic glomerular changes
    MF84 Pauci-immune proliferative glomerulonephritis
    MF85 Anti-glomerular basement membrane antibody mediated disease
      H01721 Anti-glomerular basement membrane (GBM) disease
    MF8Y Other specified clinical findings in specimens from the urinary system
      H00626 Focal segmental glomerulosclerosis
      H01581 IgA nephropathy
      H01726 Membranoproliferative glomerulonephritis
      H01767 Henoch-Schonlein purpura nephritis
      H02579 C3 glomerulopathy
    MF8Z Clinical findings in specimens from the urinary system, unspecified
  Clinical findings on examination of urine, without diagnosis
    MF90 Acetonuria
    MF91 Bilirubinuria
    MF92 Chyluria
    MF93 Glycosuria
    MF94 Haemoglobinuria
    MF95 Myoglobinuria
      H01290 Acute recurrent myoglobinuria
    MF96 Proteinuria
      H02972 Chronic benign proteinuria
    MF97 Pyuria
    MF98 Abnormal levels of serum electrolytes in the urine
      H02340 Absorptive hypercalciuria
    MF99 Elevated urine levels of drugs, medicaments or biological substances
    MF9A Abnormal urine levels of substances chiefly nonmedicinal as to source
    MF9B Abnormal findings on microbiological examination of urine
    MF9C Abnormal findings on cytological and histological examination of urine
    MF9Y Other specified clinical findings on examination of urine, without diagnosis
  MG00 Clinical findings on diagnostic imaging of breast
  MG01 Clinical findings on diagnostic imaging of urinary organs
  MG02 Results of kidney function studies
  MG0Y Other specified symptoms, signs or clinical findings of the genitourinary system
General symptoms, signs or clinical findings
  General symptoms
    MG20 Cachexia
    MG21 Chills
    MG22 Fatigue
    MG23 Fear of death or dying
    MG24 Fear of disease
    MG25 Feeling ill
    MG26 Fever of other or unknown origin
    MG27 Haemorrhage, not elsewhere classified
    MG28 Hypothermia, not associated with low environmental temperature
    MG29 Oedema
    MG2A Ageing associated decline in intrinsic capacity
    Pain
      MG30 Chronic pain
        H01636 Fibromyalgia
      MG31 Acute pain
      MG3Z Pain, unspecified
    MG40 Shock
    MG41 Sleep disturbance, not elsewhere classified
    MG42 Somnolence, not elsewhere classified
    MG43 Symptoms or signs concerning food or fluid intake
    MG44 Symptoms peculiar to infancy
      H02681 Short stature with nonspecific skeletal abnormalities
    MG45 Syncope or collapse
    MG46 Systemic inflammatory response syndrome of noninfectious origin
    MG47 Toxicosis not further specified
    MG48 Unknown or unspecified causes of morbidity
    MG49 Hangover
    MG4A Multi organ failure
    MG4Y Other specified general symptoms
  Finding of microorganism resistant to antimicrobial drugs
    MG50 Finding of gram negative bacteria resistant to antimicrobial drugs
      H00309 Multidrug-resistant Acinetobacter infection
      H01422 Carbapenem-resistant bacterial infection
      H00313 Multidrug-resistant Pseudomonas aeruginosa infection
    MG51 Finding of gram positive bacteria resistant to antimicrobial drugs
      H00330 Methicillin-resistant Staphylococcal aureus (MRSA) infection
      H00331 Vancomycin-resistant Staphylococcal aureus (VRSA) infection
      H01423 Penicillin-resistant Streptococcus pneumoniae infection
      H00340 Vancomycin-resistant enterococci infection
      H01401 Methicillin-resistant Staphylococcus epidermidis (MRSE) infection
    MG52 Finding of bacteria, neither gram negative nor positive, resistant to antimicrobial drugs
      H01472 Multidrug-resistant tuberculosis
    MG53 Finding of virus resistant to antimicrobial drugs
    MG54 Finding of fungus resistant to antimicrobial drugs
    MG55 Finding of parasite resistant to antimicrobial drugs
    MG56 Finding of microorganism resistant to other multiple antimicrobial drugs
    MG5Y Finding of other microorganism resistant to antimicrobial drugs
    MG5Z Finding of microorganism resistant to antimicrobial drugs, unspecified
  Clinical findings in specimens from other specified organs, systems or tissues
    MG60 Abnormal level of enzymes in specimens from other organs, systems or tissues
    MG61 Abnormal level of hormones in specimens from other organs, systems or tissues
    MG62 Abnormal level of drugs, medicaments and biological substances in specimens from other organs, systems or tissues
    MG63 Abnormal level of substances chiefly nonmedicinal as to source in specimens from other organs, systems or tissues
    MG64 Abnormal immunological findings in specimens from other organs, systems or tissues
    MG65 Abnormal microbiological findings in specimens from other organs, systems or tissues
    MG66 Abnormal cytological findings in specimens from other organs, systems or tissues
    MG67 Abnormal histological findings in specimens from other organs, systems or tissues
    MG6Y Other specified clinical findings in specimens from other specified organs, systems or tissues
  Abnormal results, not elsewhere classified
    MG70 Abnormal diagnostic imaging results not elsewhere classified
    MG71 Abnormal laboratory results, not elsewhere classified
    MG72 Abnormal results of function studies of other organs and systems
    MG7Y Other specified abnormal results, not elsewhere classified
    MG7Z Abnormal results, not elsewhere classified, unspecified
Ill-defined or unknown causes of mortality
  MH10 Brain death
  MH11 Sudden infant death syndrome
    H02174 Sudden infant death with dysgenesis of the testes syndrome
    H02964 Sudden infant death syndrome
  MH12 Other sudden death, cause unknown
  MH13 Unattended death
  MH14 Other ill-defined or unspecified causes of mortality
  MH15 Sudden unexpected death in epilepsy
MH2Y Other specified symptoms, signs or clinical findings, not elsewhere classified

[22 Injury, poisoning or certain other consequences of external causes]
Injuries to the head
  NA00 Superficial injury of head
  NA01 Open wound of head
  NA02 Fracture of skull or facial bones
  NA03 Dislocation or strain or sprain of joints or ligaments of head
  NA04 Injury of cranial nerves
  NA05 Injury of blood vessels of head
  NA06 Injury of eye or orbit
  NA07 Intracranial injury
  NA08 Crushing injury of head
  NA09 Traumatic amputation of part of head
  NA0A Certain specified injuries of head
  NA0B Injury of the auricle
  NA0C Injury of middle or inner ear
  NA0D Injury of teeth or supporting structures
  NA0Z Injuries to the head, unspecified
Injuries to the neck
  NA20 Superficial injury of neck
  NA21 Open wound of neck
  NA22 Fracture of neck
  NA23 Dislocation or strain or sprain of joints or ligaments at neck level
  Injury of nerves or spinal cord at neck level
    Injury of spinal cord at neck level
      NA30 Concussion or oedema of cervical spinal cord
      NA31 Certain specified injuries of cervical spinal cord
      NA3Z Injury of cervical spinal cord, unspecified
    Injury of nerves at neck level
      NA40 Injury of nerve root of cervical spine
      NA41 Injury of brachial plexus
      NA42 Injury of peripheral nerves of neck
      NA43 Injury of cervical sympathetic nerves
      NA44 Injury of phrenic nerve
      NA4Y Injury of other specified nerves at neck level
      NA4Z Injury of nerves at neck level, unspecified
  NA60 Injury of blood vessels at neck level
  NA61 Injury of muscle, fascia or tendon at neck level
  NA62 Crushing injury of neck
  NA63 Traumatic amputation at neck level
  NA64 Multiple injuries of neck
  NA6Y Other specified injuries to the neck
  NA6Z Injuries to the neck, unspecified
Injuries to the thorax
  NA80 Superficial injury of thorax
  NA81 Open wound of thorax
  NA82 Fracture of rib, sternum or thoracic spine
  NA83 Dislocation or strain or sprain of joints or ligaments of thorax
  Injury of nerves or spinal cord at thorax level
    Injury of spinal cord at thorax level
      NA90 Concussion or oedema of thoracic spinal cord
      NA91 Certain specified injuries of thoracic spinal cord
      NA9Z Injury of thoracic spinal cord, unspecified
    Injury of nerves at thorax level
      NB00 Injury of nerve root of thoracic spine
      NB01 Injury of peripheral nerves of thorax
      NB02 Injury of thoracic sympathetic nerves
      NB0Y Injury of other specified nerves at thorax level
    NB2Y Other specified injury of nerves or spinal cord at thorax level
    NB2Z Injury of nerves or spinal cord at thorax level, unspecified
  NB30 Injury of blood vessels of thorax
  NB31 Injury of heart
  NB32 Injury of other or unspecified intrathoracic organs
  NB33 Crushing injury of thorax or traumatic amputation of part of thorax
  NB34 Injury of muscle, fascia or tendon at thorax level
  NB35 Multiple injuries of thorax
  NB3Y Other specified injuries to the thorax
  NB3Z Injuries to the thorax, unspecified
Injuries to the abdomen, lower back, lumbar spine or pelvis
  NB50 Superficial injury of abdomen, lower back or pelvis
  NB51 Open wound of abdomen, lower back or pelvis
  NB52 Fracture of lumbar spine or pelvis
  NB53 Dislocation or strain or sprain of joints or ligaments of lumbar spine or pelvis
  Injury of nerves or lumbar spinal cord at abdomen, lower back or pelvis level
    Injury of spinal cord at abdomen, lower back or pelvis level
      NB60 Concussion or oedema of lumbar spinal cord
      NB61 Concussion or oedema of sacral spinal cord
      NB62 Certain specified injuries of lumbar spinal cord
      NB63 Certain specified injuries of sacral spinal cord
      NB6Z Injury of spinal cord at abdomen, lower back or pelvis level, unspecified
    Injury of nerves at abdomen, lower back or pelvis level
      NB70 Injury of nerve root of lumbar spine
      NB71 Injury of nerve root of sacral spine
      NB72 Injury of cauda equina
      NB73 Injury of lumbosacral plexus
      NB74 Injury of lumbar, sacral or pelvic sympathetic nerves
      NB75 Injury of peripheral nerve of abdomen, lower back or pelvis
      NB7Y Other specified injury of nerves at abdomen, lower back or pelvis level
      NB7Z Injury of nerves at abdomen, lower back or pelvis level, unspecified
  NB90 Injury of blood vessels at abdomen, lower back or pelvis level
  NB91 Injury of intra-abdominal organs
  NB92 Injury of urinary or pelvic organs
  NB93 Crushing injury or traumatic amputation of part of abdomen, lower back or pelvis
  NB94 Injury of muscle, fascia or tendon of abdomen, lower back or pelvis
  NB95 Injury of intra-abdominal organ with pelvic organ
  NB96 Other multiple injuries of abdomen, lower back or pelvis
  NB97 Certain specified injuries of abdomen, lower back or pelvis
  NB98 Injury to female genital organ without specification of injury type
  NB99 Injury to male genital organ without specification of injury type
  NB9Y Other specified injuries to the abdomen, lower back, lumbar spine or pelvis
  NB9Z Injuries to the abdomen, lower back, lumbar spine or pelvis, unspecified
Injuries to the shoulder or upper arm
  NC10 Superficial injury of shoulder or upper arm
  NC11 Open wound of shoulder or upper arm
  NC12 Fracture of shoulder or upper arm
  NC13 Dislocation or strain or sprain of joints or ligaments of shoulder girdle
  NC14 Injury of nerves at shoulder or upper arm level
  NC15 Injury of blood vessels at shoulder or upper arm level
  NC16 Injury of muscle, fascia, tendon or bursa at shoulder or upper arm level
  NC17 Crushing injury of shoulder or upper arm
  NC18 Traumatic amputation of shoulder or upper arm
  NC19 Multiple injuries of shoulder or upper arm
  NC1Y Other specified injuries to the shoulder or upper arm
  NC1Z Injuries to the shoulder or upper arm, unspecified
Injuries to the elbow or forearm
  NC30 Superficial injury of forearm
  NC31 Open wound of forearm
  NC32 Fracture of forearm
  NC33 Dislocation or strain or sprain of joints or ligaments of elbow
  NC34 Injury of nerves at forearm level
  NC35 Injury of blood vessels at forearm level
  NC36 Injury of muscle, fascia, tendon or bursa at forearm level
  NC37 Crushing injury of forearm
  NC38 Traumatic amputation of forearm
  NC39 Multiple injuries of forearm
  NC3Y Other specified injuries to the elbow or forearm
  NC3Z Injuries to the elbow or forearm, unspecified
Injuries to the wrist or hand
  NC50 Injury to fingernail
  NC51 Superficial injury of wrist or hand
  NC52 Open wound of wrist or hand
  NC53 Fracture at wrist or hand level
  NC54 Dislocation or strain or sprain of joints or ligaments at wrist or hand level
  NC55 Injury of nerves at wrist or hand level
  NC56 Injury of blood vessels at wrist or hand level
  NC57 Injury of muscle, fascia or tendon at wrist or hand level
  NC58 Crushing injury of wrist or hand
  NC59 Traumatic amputation of wrist or hand
  NC5A Multiple injuries of wrist or hand
  NC5Y Other specified injuries to the wrist or hand
  NC5Z Injuries to the wrist or hand, unspecified
Injuries to the hip or thigh
  NC70 Superficial injury of hip or thigh
  NC71 Open wound of hip or thigh
  NC72 Fracture of femur
  NC73 Dislocation or strain or sprain of joint or ligaments of hip
  NC74 Injury of nerves at hip or thigh level
  NC75 Injury of blood vessels at hip or thigh level
  NC76 Injury of muscle, fascia, tendon or bursa at hip or thigh level
  NC77 Crushing injury of hip or thigh
  NC78 Traumatic amputation of hip or thigh
  NC79 Multiple injuries of hip or thigh
  NC7Y Other specified injuries to the hip or thigh
  NC7Z Injuries to the hip or thigh, unspecified
Injuries to the knee or lower leg
  NC90 Superficial injury of knee or lower leg
  NC91 Open wound of knee or lower leg
  NC92 Fracture of lower leg, including ankle
  NC93 Dislocation or strain or sprain of joints or ligaments of knee
  NC94 Injury of nerves at lower leg level
  NC95 Injury of blood vessels at lower leg level
  NC96 Injury of muscle, fascia, tendon or bursa at lower leg level
  NC97 Crushing injury of lower leg
  NC98 Traumatic amputation of lower leg
  NC99 Multiple injuries of lower leg
  NC9Y Other specified injuries to the knee or lower leg
  NC9Z Injuries to the knee or lower leg, unspecified
Injuries to the ankle or foot
  ND10 Injury to toenail
  ND11 Superficial injury of ankle or foot
  ND12 Open wound of ankle or foot
  ND13 Fracture of foot, except ankle
  ND14 Dislocation or strain or sprain of joints or ligaments at ankle or foot level
  ND15 Injury of nerves at ankle or foot level
  ND16 Injury of blood vessels at ankle or foot level
  ND17 Injury of muscle, fascia or tendon at ankle or foot level
  ND18 Crushing injury of ankle or foot
  ND19 Traumatic amputation of ankle or foot
  ND1A Multiple injuries of ankle or foot
  ND1Y Other specified injuries to the ankle or foot
  ND1Z Injuries to the ankle or foot, unspecified
Injuries involving multiple body regions
  ND30 Superficial injuries involving multiple body regions
  ND31 Open wounds involving multiple body regions
  ND32 Fractures involving multiple body regions
  ND33 Dislocations, strains or sprains involving multiple body regions
  ND34 Crushing injuries involving multiple body regions
  ND35 Traumatic amputations involving multiple body regions
  ND36 Other injuries involving multiple body regions, not elsewhere classified
  ND37 Unspecified multiple injuries
Injuries to unspecified part of trunk, limb or body region
  ND50 Fracture of spine, level unspecified
  ND51 Other injuries of spine or trunk, level unspecified
  ND52 Fracture of arm, level unspecified
  ND53 Other injuries of arm, level unspecified
  ND54 Fracture of leg, level unspecified
  ND55 Other injuries of leg, level unspecified
  ND56 Injury of unspecified body region
  ND57 Secondary effect of trauma
Effects of foreign body entering through natural orifice
  ND70 Foreign body on external eye
  ND71 Foreign body in ear
  ND72 Foreign body in respiratory tract
  ND73 Foreign body in alimentary tract
  ND74 Foreign body in genitourinary tract
  ND7Z Effects of foreign body entering through natural orifice, unspecified
Burns
  Burns of external body surface, specified by site
    ND90 Burn of head or neck except face
    ND91 Burn of face except eye or ocular adnexa
    ND92 Burn of trunk except perineum or genitalia
    ND93 Burn of perineum or genitalia
    ND94 Burn of shoulder or arm, except wrist or hand
    ND95 Burn of wrist or hand
    ND96 Burn of hip or leg, except ankle or foot
    ND97 Burn of ankle or foot
    ND99 Acute skin injury due to skin contact with corrosive substance
    ND9Y Burns of external body surface, other specified site
    ND9Z Burns of external body surface, unspecified site
  Burns of eye or internal organs
    NE00 Burn of eye or ocular adnexa
    NE01 Burn of respiratory tract
    NE02 Burn of other internal organs
    NE0Z Burns of unspecified internal organ
  Burns of multiple or unspecified body regions
    NE10 Burns of multiple body regions
    NE11 Burn of unspecified body region
  NE2Z Burns, unspecified
Frostbite
  NE40 Superficial frostbite
  NE41 Frostbite with tissue necrosis
  NE42 Frostbite involving multiple body regions
  NE4Z Frostbite, unspecified
Harmful effects of substances
  NE60 Harmful effects of drugs, medicaments or biological substances, not elsewhere classified
  NE61 Harmful effects of or exposure to noxious substances, chiefly nonmedicinal as to source, not elsewhere classified
  NE6Z Harmful effects of unspecified substance
Injury or harm arising from surgical or medical care, not elsewhere classified
  NE80 Injury or harm arising following infusion, transfusion or therapeutic injection, not elsewhere classified
  NE81 Injury or harm arising from a procedure, not elsewhere classified
  NE82 Dysfunction or complication of pacemaker, pacemaker lead or implantable cardioverter defibrillator, not elsewhere classified
  NE83 Injury or harm arising from other device, implant or graft, not elsewhere classified
  NE84 Failure or rejection of transplanted organs or tissues
    H00083 Allograft rejection
  NE85 Complications peculiar to reattachment or amputation
  NE86 Malignant hyperthermia due to anaesthesia
  NE87 Failed or difficult intubation
  NE88 Drug toxicity associated with harm in surgical or medical care, not elsewhere classified
  NE89 Awareness under general anaesthesia
  NE8Y Other specified injury or harm arising from surgical or medical care, not elsewhere classified
  NE8Z Injury or harm arising from surgical or medical care, not elsewhere classified, unspecified
Other or unspecified effects of external causes
  NF00 Effects of radiation, not elsewhere classified
  NF01 Effects of heat
  NF02 Hypothermia
  NF03 Other effects of reduced temperature
    H01643 Chilblains
  NF04 Effects of air pressure or water pressure
  NF05 Asphyxiation
  NF06 Effects of strenuous physical exercise
  NF07 Effects of other deprivation
  NF08 Effects of certain specified external causes
  NF09 Adverse effects, not elsewhere classified
  NF0A Certain early complications of trauma, not elsewhere classified
  NF0Y Other specified effects of external causes
  NF0Z Unspecified effects of external causes
NF2Y Other specified injury, poisoning or certain other consequences of external causes
NF2Z Unspecified injury, poisoning or certain other consequences of external causes

[25 Codes for special purposes]
International provisional assignment of new diseases of uncertain aetiology and emergency use
  RA01 COVID-19
    H02398 COVID-19
  RA02 Post COVID-19 condition
  RA03 Multisystem inflammatory syndrome associated with COVID-19
National provisional assignment of new diseases of uncertain aetiology
              CD-11 by World Health Organization
